One subsystem of Larocque2014 - Metabolic reconstruction of Clostridium difficile pathogenic strain 630 (iMLTC806cdf) (BioModels MODEL1409240004), a genome-scale metabolic model of Clostridioides difficile 630: 11 reactions.

1. 4-amino-4-deoxychorismate synthase, EC 2.6.1.85
   L-glutamine + chorismate => L-glutamate + 4-amino-4-deoxychorismate  (cytosol)

2. 4-amino-4-deoxychorismate pyruvate-lyase, EC 4.1.3.38
   4-amino-4-deoxychorismate => pyruvate + 4-aminobenzoate  (cytosol)

3. 6-hydroxymethyl-7,8-dihydropteridine:4-aminobenzoate 2-amino-4-hydroxydihydropteridine-6-methenyltransferase, EC 2.5.1.15
   4-aminobenzoate + 6-hydroxymethyl-7,8-dihydropterin <=> H2O + 7,8-dihydropteroate  (cytosol)

4. dihydrofolate synthase, EC 6.3.2.17
   L-glutamate + ATP + 7,8-dihydropteroate => phosphate + ADP + 7,8-dihydrofolate monoglutamate  (cytosol)

5. D-aminocylase, EC 3.5.1.81
   H2O + 2 H+ + 4-aminobenzoate-glutamate <=> D-glutamate + 4-aminobenzoate  (cytosol)

6. dihydropteroate synthase, EC 2.5.1.15
   4-aminobenzoate + 6-hydroxymethyl-dihydropterin diphosphate => diphosphate + 7,8-dihydropteroate  (cytosol)

7. GTP 7,8-8,9-dihydrolase, EC 3.5.4.16
   H2O + GTP => formate + 7,8-dihydroneopterin triphosphate  (cytosol)

8. dihydroneopterin triphosphate pyrophosphohydrolase, EC 3.6.1.-
   H2O + 7,8-dihydroneopterin triphosphate => diphosphate + 7,8-dihydroneopterin 3'-phosphate  (cytosol)

9. dihydroneopterin monophosphate dephosphorylase, EC 3.6.1.-
   H2O + 7,8-dihydroneopterin 3'-phosphate => phosphate + 7,8-dihydro-D-neopterin  (cytosol)

10. dihydroneopterin aldolase, EC 4.1.2.25
   7,8-dihydro-D-neopterin => 6-hydroxymethyl-7,8-dihydropterin + glycolaldehyde  (cytosol)

11. 2-amino-4-hydroxy-6-hydroxymethyldihydropteridine diphosphokinase, EC 2.7.6.3
   ATP + 6-hydroxymethyl-7,8-dihydropterin => AMP + 6-hydroxymethyl-dihydropterin diphosphate  (cytosol)

Subsystem: Folate biosynthesis